Pepsin Promotes Activation of Epidermal Growth Factor Receptor and Downstream Oncogenic Pathways, at Slightly Acidic and Neutral pH, in Exposed Hypopharyngeal Cells
Pepsin Promotes Activation of Epidermal Growth Factor Receptor and Downstream Oncogenic Pathways, at Slightly Acidic and Neutral pH, in Exposed Hypopharyngeal Cells. Panagiotis G. Doukas, et al. Int J Mol Sci. 2021 Apr;22(8):4275. PMC8074291, F7

The effect of pepsin on epidermal growth factor receptor (EGFR) and its related signalling pathway in human hypopharyngeal primary cells, at less acidic LPR. Pepsin at slightly acidic or neutral pH causes significant overexpression of EGFR, accompanied by elevated activation of p-NF-κB and p-STAT3, and a significant overexpression of EGFR-related oncogenic factors and cytokines, including AKT1, mTOR, IL1β, IL6, TNF-α, STAT3 and RELA(p65), and antiapoptotic BCL2, previously linked to HNSCC [,,,,,,,,,]. (red arrows: pepsin effect in HCs; dashed black arrows: possible interactions; green boxes: genes upregulated by pepsin).

Automatic matches of the figure's words to Homo sapiens gene names (unchecked): MTOR, IL16, IL6, BCL2, EGFR, TNF, AKT1, STAT3
